MNXR189592: Murein L,D-carboxypeptidase (murein5px4p) (periplasm)

Reaction: D-alanyl-D-alanine (MNXM1364010) + a peptidoglycan with D,D tripeptide-tetrapeptide crosslinks  (meso-diaminopimelate containing) (MNXM88341) = two disacharide linked murein units, pentapeptide crosslinked tetrapeptide (A2pm->D-ala) (middle of chain) (MNXM88338) + H2O (WATER)
Not balanced or not checked.
EC numbers: 3.4.17.13 (muramoyltetrapeptide carboxypeptidase)

The same reaction in each source database:
- BiGG MLDCP1App (Murein L,D-carboxypeptidase (murein5px4p) (periplasm)): D-Alanyl-D-alanine + Two disacharide linked murein units, tripeptide crosslinked tetrapeptide (A2pm->D-ala) (middle of chain) = H2O H2O + Two disacharide linked murein units, pentapeptide crosslinked tetrapeptide (A2pm->D-ala) (middle of chain)
- ModelSEED rxn08926 (murein L,D-carboxypeptidase (murein5px4p) (periplasm); MLDCP1App; murein L,D-carboxypeptidase (murein5px4p)): H2O + two disacharide linked murein units, pentapeptide crosslinked tetrapeptide (A2pm->D-ala) (middle of chain) = Ala-Ala + two disacharide linked murein units, tripeptide crosslinked tetrapeptide (A2pm->D-ala) (middle of chain)
